Organism: Homo sapiens
Source: UniProt family, family

Members (7):
1. FGGY, GK, GK2, GK3, GK5, SHPK, XYLB

Category: FGGY kinase